lipoyl synthase (Lipoyl synthase, lipA, UniProt B7V9C1)

Organism: Pseudomonas aeruginosa LESB58
EC: 2.8.1.8

Reactions catalysed
a [lipoyl-carrier protein] N6-octanoyl-L-lysine + 2 S-Adenosylmethionine + 2 a sulfurated [sulfur carrier]  + 2 Reduced ferredoxin => Protein N6-(lipoyl)lysine + 2 5'-Deoxyadenosine + 2 L-Methionine + 2 an unsulfurated [sulfur carrier] + 2 Oxidized ferredoxin

Function
Catalyzes the radical-mediated insertion of two sulfur atoms into the C-6 and C-8 positions of the octanoyl moiety bound to the lipoyl domains of lipoate-dependent enzymes, thereby converting the octanoylated domains into lipoylated derivatives.